# ACHE (A8)-COLQ complex

Organism: Homo sapiens
Source: CORUM
Cell line: human muscle
Purification: cosedimentation through density gradient
Reference: PMID 761642

Acetylcholinesterase can be fractionated, by differential sedimentation in density gradients, into several stable molecular forms. These molecules do not appear to differ in their catalytic activity per active site, but correspond to different quaternary associations. It is very likely that the aggregating properties which are characteristic of the collagen-tailed asymmetric molecules of acetylcholinesterase, allow the binding of this enzyme to polyanionic components of the basal lamina. There are three globular forms, which are monomers (G1;4S), dimers (G2; 6S) and tetramers (G4; 10S) of the catalytic subunits, and three asymmetric tailed form, containing one, two or three tetramers (A4; 9S; A8; 13S; A12; 16S).

Subunits (2):
- COLQ (collagen like tail subunit of asymmetric acetylcholinesterase): Acetylcholinesterase collagenic tail peptide
- ACHE (acetylcholinesterase (Yt blood group)): Acetylcholinesterase; 8 copies

Synonyms: ACHE (asymmetric form)-COLQ complex
Functions: acetylcholinesterase activity; protein complex oligomerization
Disease: neuromuscular diseases
Drugs: Tacrine was withdrawn from the market in 2013 due to its hepatotoxicity (PMID: 31311169).
